4-acetoxy-5-(1-(naphthyl))naphtho(2,3-b)pyrrolo(2,1-d)(1,4)oxazepine
Mus musculus, Comparative Toxicogenomics Database, MeSH C514160

Effects on cell and tissue processes:
- 4-acetoxy-5-(1-(naphthyl))naphtho(2,3-b)pyrrolo(2,1-d)(1,4)oxazepine results in increased apoptotic process, in Bone Marrow, Cell Line (PMID 20206141)
- alvocidib promotes the reaction [4-acetoxy-5-(1-(naphthyl))naphtho(2,3-b)pyrrolo(2,1-d)(1,4)oxazepine results in increased apoptotic process], in Bone Marrow, Cell Line (PMID 20206141)
